A biochemical reaction

Equation:
dTDP-3,4-dioxo-2,6-dideoxy-D-glucose + NADPH + H+ <=> dTDP-4-oxo-2,6-dideoxy-D-allose + NADP+

Compounds:
* NADPH (C00005, C21H30N7O17P3)
* NADP+ (C00006, C21H29N7O17P3)
* H+ (C00080, H)
* dTDP-3,4-dioxo-2,6-dideoxy-D-glucose (C06620, C16H22N2O14P2)
* dTDP-4-oxo-2,6-dideoxy-D-allose (C11928, C16H24N2O14P2)

Substrate-product pairs:
* NADPH / NADP+ (RC00001)
* dTDP-3,4-dioxo-2,6-dideoxy-D-glucose / dTDP-4-oxo-2,6-dideoxy-D-allose (RC00897)

Pathways:
* Polyketide sugar unit biosynthesis (map00523)
* Metabolic pathways (map01100)
* Biosynthesis of secondary metabolites (map01110)
* Biosynthesis of nucleotide sugars (map01250)

Modules:
* dTDP-L-mycarose biosynthesis (M00798)
* dTDP-L-oleandrose biosynthesis (M00799)

This reaction is dTDP-4-oxo-2,6-dideoxy-D-allose:NADP+ 3-oxidoreductase.
KEGG reaction R11051

Enzymes:
* (EC 1.1.1.-)

Orthologs:
* NDP-hexose C3-ketoreductase / dTDP-4-oxo-2-deoxy-alpha-D-pentos-2-ene 2,3-reductase (eryBII, tylCII, K13315)
